SNORD25 (Homo sapiens): relations recorded in Comparative Toxicogenomics Database

SNORD25 is affected by aflatoxin B1 [PMID 27153756]; triclosan [PMID 30510588]; versicolorin A [PMID 32106047].